# Transcription factor AP-1 (JUN, UniProt P05412)

Organism: Homo sapiens

## Function
Transcription factor that recognizes and binds to the enhancer heptamer motif 5'-TGA[CG]TCA-3'. Promotes activity of NR5A1 when phosphorylated by HIPK3 leading to increased steroidogenic gene expression upon cAMP signaling pathway stimulation. Involved in activated KRAS-mediated transcriptional activation of USP28 in colorectal cancer (CRC) cells (PubMed:24623306). Binds to the USP28 promoter in colorectal cancer (CRC) cells (PubMed:24623306).

## Reactions it takes part in
Transcription factor AP-1 => Transcription factor AP-1 + Phosphate; catalysed by Mitogen-activated protein kinase 8
Protein kinase C => Transcription factor AP-1
MAPK14+phosphate complex + Transcription factor AP-1 + Proto-oncogene c-Fos => FOS,JUN Complex
Proto-oncogene c-Fos + Transcription factor AP-1 => FOS-JUN complex
Mitogen-activated protein kinase 3 + Transcription factor AP-1 + Phosphate + Casein kinase II subunit alpha => Transcription factor AP-1
Mitogen-activated protein kinase 3 + Casein kinase II subunit alpha + Transcription factor AP-1 (JUN) with phosphate => Transcription factor AP-1
Transcription factor AP-1 (JUN) with phosphate + Casein kinase II subunit alpha => Transcription factor AP-1
Transcription factor AP-1 + Mitogen-activated protein kinase 8 => Transcription factor AP-1
Transcription factor AP-1 + Mitogen-activated protein kinase 8 without Magnesium => Transcription factor AP-1

## Regulation
Mitogen-activated protein kinase 8 activates (+) Transcription factor AP-1
Transcription factor AP-1 activates (+) Lutropin subunit beta
Transcription factor AP-1 activates (+) Glycoprotein hormones alpha chain
Transcription factor AP-1 activates (+) Follitropin subunit beta
[Phosphate:Mitogen-activated protein kinase 8] activates (+) [Phosphate:Transcription factor AP-1]
[Phosphate:Transcription factor AP-1] activates (+) Lutropin subunit beta
[Phosphate:Transcription factor AP-1] activates (+) Glycoprotein hormones alpha chain
[Phosphate:Transcription factor AP-1] activates (+) Follitropin subunit beta
Mitogen-activated protein kinase 8 with Phosphate activates (+) Transcription factor AP-1
D4-GDI activates (+) Transcription factor AP-1
Mitogen-activated protein kinase 8 activates (+) [Transcription factor AP-1:Proto-oncogene c-Fos]
Casein kinase II subunit alpha inhibits (-) Transcription factor AP-1
Transcription factor Sp1 activates (+) Transcription factor AP-1